Possible Homo sapiens genes, matched automatically to the figure's text: ATG13, ATG101, ATG12
Possible Mus musculus genes, matched automatically to the figure's text: Atg13, Atg101, Atg12

Caption: Crosstalk between the autophagy-lysosomal pathway (ALP) and the exosomes secretion in Parkinson’s disease. (A) The presence of soluble free or exosomes-containing α-synuclein (α-syn) derived from Substantia Nigra can be detected in cerebrospinal fluid (CSF) and blood samples from Parkinson’s disease patients, potentially contributing to the early disease’s diagnosis and progression monitoring. (B) Overview of the autophagy-lysosomal pathway (ALP) and exosomes secretion. In (1), the formation of the initial membrane that will originate the double-vesicle autophagosome (2) depends on several complex proteins’ actions (shown in different colors). (3) The fusion of autophagosomes with lysosomes is a final step of the pathway, originating the autolysosome (4), where the substrates are finally degraded into their monomeric components that can be recycled back to the cytosol (5). Multivesicular bodies (MVB) originate the exosomes vesicles, which are secreted by exocytosis and participate in the cell-to-cell transmission of α-syn (neurons and glia cells).
Paper: Contribution of Autophagy-Lysosomal Pathway in the Exosomal Secretion of Alpha-Synuclein and Its Impact in the Progression of Parkinson’s Disease. Denisse Sepúlveda, et al. Front Mol Neurosci. 2022;15:805087. PMC8891570, F1
Pathway figure: Contribution of Autophagy-Lysosomal Pathway in the Exosomal Secretion of Alpha-Synuclein and Its Impact in the Progression of Parkinson’s Disease
